Cell cycle (part 2 of 2)
published molecular map. Organism: Homo sapiens.

343. E2F1 [nucleus] => E2F1 {phosphorylated at Ser403} [nucleus] (catalysed by TFIIH [nucleus]; Phosphorylation at the Ser-403 in S phase by the TFIIH kinase targets E2F1 for its rapid ubiquitination and degradation through the ubiquitin-proteasome pathway. Phosphorylation at Ser-403 and Thr-433 by the basal TF TFHII triggers E2F1 degradation.; PMID 15123636, 16213134)
344. E2F Family [Cytosol] => E2F2_alone [Cytosol] (uncertain step)
345. E2F Family [Cytosol] => E2F3_alone [Cytosol] (uncertain step)
346. E2F Family [Cytosol] => E2F1_alone [Cytosol] (uncertain step)
347. E2F1/p14ARF (p14ARF:E2F1) [nucleus] => E2F1/p14ARF (E2F1:p14ARF) [nucleole] (transport; E2F1 sequestrated by ARF in the nucleolus.; PMID 16135794, 12446760)
348. E2F1 {phosphorylated at Ser403} [nucleus] => (degraded) (Degradation depends upon ubiquitination. E3: F-box protein p45Skp2; PMID 16213134)
349. TOPBP1 [nucleus] + E2F1/DP1 (E2F1 {acetylated at Lys, phosphorylated at Ser31}:DP1) [nucleus] => DP1:E2F1 {acetylated at Lys, phosphorylated at Ser31}:TOPBP1 [nucleus] (association; Upon DNA damage and ATM phosphorylation, the transcriptional activity, the apoptotic and the S phase-inducing activites of E2F1 are inhibited by binding to TopBP1 (inhibition RB-independant). Induce damage repair.; PMID 15838517, 12697828)
350. pRB {phosphorylated} [nucleus] => pRB [nucleus] (catalysed by PP1 (PP1R:PP1C) [nucleus]; PMID 8380224, 9315635, 10773440)
351. SIN3B [nucleus] + HDAC1 [nucleus] => SIN3B:HDAC1 [nucleus] (association; PMID 10964686)
352. SIN3B [nucleus] + E2F6:EPC1:EZH2:EED:DP1 [nucleus] => SIN3B:EED:EZH2:DP1:E2F6:EPC1 [nucleus] (association; PMID 15536069)
353. p130 {phosphorylated} [nucleus] => (degraded) (Degradation via the ubiquitin-proteasome system. Degradation via SCF(SKP2) (=SKP1-Culin1-SKP2); PMID 10773440, 12717421)
354. p130 {phosphorylated} [nucleus] + cyclin A2:CDK2 [nucleus] => cyclin A2*/CDK2/p130 (p130 {phosphorylated}:cyclin A2:CDK2) [nucleus] (association; p130 binds to and inhibits CYCLINA-CDK2, independantly of its phosphorylation state.; PMID 15456871, 12006580, 11237530)
355. p130 {phosphorylated} [nucleus] + cyclin E1:CDK2 {phosphorylated at Thr160} [nucleus] => cyclin E1*/CDK2/p130 (p130 {phosphorylated}:cyclin E1:CDK2 {phosphorylated at Thr160}) [nucleus] (association; p130 binds to and inhibits CYCLINE-CDK2, independantly of its phosphorylation state.; PMID 15456871, 12006580, 11237530)
356. p107*/E2F4/DP2 (E2F4:DP2:p107) [nucleus] => p107*/E2F4/DP2 (DP2:p107 {phosphorylated}:E2F4) [nucleus] (catalysed by cyclin D1*/CDK6/CDKN1B (cyclin D1:CDK6 {phosphorylated at Thr}:p27Kip1) [nucleus], cyclin D1*/CDK4/CDKN1B (p27Kip1:CDK4 {phosphorylated at Thr172}:cyclin D1) [nucleus], cyclin D1*/CDK4/CDKN1A (CDK4:cyclin D1:p21Cip) [nucleus], cyclin D1*/CDK6/CDKN1A (CDK6:p21Cip:cyclin D1) [nucleus]; PMID 12006580)
357. p107*/E2F4/DP2 (DP2:p107 {phosphorylated}:E2F4) [nucleus] => p107 {phosphorylated} [nucleus] + DP2 [nucleus] + E2F4 [nucleus] (dissociation)
358. DP2 [nucleus] => DP2 [nucleus] (transport)
359. E2F6 [nucleus] + DP2 [nucleus] => E2F6/DP2 (DP2:E2F6) [nucleus] (association)
360. RYBP/RING1/BMI1/ MEL-18/PHC1 (RING1:BMI1:MEL-18:RYBP:PHC1) [nucleus] + E2F6/DP2 (DP2:E2F6) [nucleus] => RYBP/RING1/MEL-18*/ PHC1/BMI1*/E2F6/DP2 (RYBP:DP2:E2F6:RING1:PHC1:MEL-18:BMI1) [nucleus] (association; PMID 11171983)
361. E2F6/DP2 (DP2:E2F6) [nucleus] => E2F6/DP2 (DP2:E2F6) [nucleus] (transport)
362. E2F6 cofactors [Cytosol] => E2F6 [nucleus]
363. E2F6 [nucleus] => BRCA1 gene [Gene compartment] (PMID 12909625)
364. E2F6 [nucleus] => CYC1 gene [Gene compartment] (PMID 10998368)
365. E2F6 [nucleus] => BRD7 gene [Gene compartment] (PMID 16792505)
366. E2F6 [nucleus] => DDX11 gene [Gene compartment] (uncertain step; PMID 12909625)
367. E2F6 [nucleus] => RAD51AP1 gene [Gene compartment] (uncertain step; PMID 12909625)
368. E2F6 [nucleus] => E2F1 gene [Gene compartment] (uncertain step; PMID 12004135)
369. E2F6 [nucleus] => POLA gene [Gene compartment] (PMID 15574595)
370. E2F6 [nucleus] => CCNB2 gene [Gene compartment] (uncertain step; PMID 12771133)
371. E2F6 [nucleus] => CDC6 gene [Gene compartment] (PMID 15574595)
372. E2F6 [nucleus] => CHEK2 gene [Gene compartment] (uncertain step; PMID 12909625)
373. E2F6 [nucleus] => cyclin A2 gene [Gene compartment] (uncertain step; PMID 12771133)
374. E2F6 [nucleus] => H19 gene [Gene compartment] (PMID 15985428)
375. E2F6 [nucleus] => RBBP4 gene [Gene compartment] (PMID 12909625)
376. E2F6 [nucleus] => TK1 gene [Gene compartment] (PMID 15574595)
377. E2F6 [nucleus] => TUBA3 gene [Gene compartment] (PMID 15936277)
378. E2F6 [nucleus] => SPAG7 gene [Gene compartment] (PMID 12909625)
379. E2F6 [nucleus] => EXOSC8 gene [Gene compartment] (uncertain step; PMID 12909625)
380. E2F6 [nucleus] + DP1 [Cytosol] => E2F6/DP1 (E2F6:DP1) [nucleus] (association)
381. E2F6 [nucleus] => E2F6 [nucleus] (transport)
382. E2F6 [nucleus] => PCNA gene [Gene compartment] (PMID 15574595)
383. E2F6 [nucleus] => ZNF451 gene [Gene compartment] (PMID 12909625)
384. E2F6 [nucleus] => RBBP8 gene [Gene compartment] (PMID 12909625)
385. E2F6 [nucleus] => CBX5 gene [Gene compartment] (PMID 12909625)
386. E2F6 [nucleus] => WDR36 gene [Gene compartment] (PMID 12909625)
387. E2F6 [nucleus] => MYC gene [Gene compartment] (uncertain step; PMID 12004135)
388. E2F6 [nucleus] => CDC25A gene [Gene compartment] (uncertain step; PMID 12004135)
389. E2F6 [nucleus] => RRM1 gene [Gene compartment] (PMID 15574595)
390. E2F6 [nucleus] => p68 gene [Gene compartment] (PMID 15574595)
391. E2F6 [nucleus] => UXT gene [Gene compartment] (PMID 12909625)
392. E2F6 [nucleus] => RRM2 gene [Gene compartment] (PMID 15574595)
393. E2F6 [nucleus] => TYMS gene [Gene compartment] (PMID 15574595)
394. E2F6 [nucleus] => MCM3 gene [Gene compartment] (uncertain step; PMID 12909625)
395. E2F6 [nucleus] => ZNF83 gene [Gene compartment] (PMID 12909625)
396. E2F6 [nucleus] => CDC2 gene [Gene compartment] (uncertain step; PMID 12771133)
397. EPC1 [nucleus] + E2F6/DP1 (E2F6:DP1) [nucleus] => DP1:EPC1:E2F6 [nucleus] (association; PMID 15536069)
398. MGA:MAX [nucleus] + E2F6/DP1 (E2F6:DP1) [nucleus] => DP1:E2F6:MAX:MGA [nucleus] (association; PMID 15536069, 12004135, 15126619)
399. E2F6/DP1 (E2F6:DP1) [nucleus] => E2F6/DP1 (E2F6:DP1) [nucleus] (transport; PMID 15536069)
400. EZH2 [nucleus] + DP1:EPC1:E2F6 [nucleus] + EED [nucleus] => E2F6:EPC1:EZH2:EED:DP1 [nucleus] (association; PMID 15536069, 15470680)
401. BAT8 [nucleus] + DP1:E2F6:MAX:MGA [nucleus] + EHMT1 [nucleus] => MGA:EHMT1:DP1:BAT8:MAX:E2F6 [nucleus] (association; PMID 12004135, 15126619)
402. HP1gamma [nucleus] + MGA:EHMT1:DP1:BAT8:MAX:E2F6 [nucleus] => HP1gamma*/BAT8/EHMT1/ DP1*/MGA/E2F6/MAX (EHMT1:MAX:E2F6:BAT8:MGA:HP1gamma:DP1) [nucleus] (association; PMID 12004135, 15126619, 15536069)
403. E2F5 cofactors [Cytosol] => E2F5 [nucleus]
404. E2F5 [nucleus] => ESR1 gene [Gene compartment] (PMID 12789259)
405. E2F5 [nucleus] => TERT gene [Gene compartment] (PMID 12368233)
406. E2F5 [nucleus] => MYC gene [Gene compartment] (PMID 12150994)
407. E2F5 [nucleus] => GMNN gene [Gene compartment] (PMID 14990995)
408. E2F5 [nucleus] => BIRC5 gene [Gene compartment] (PMID 15271987)
409. E2F5 [nucleus] => FSHR gene [Gene compartment] (PMID 11883315)
410. E2F7 cofactors [Cytosol] => E2F7 [nucleus]
411. E2F7 [nucleus] => E2F1 gene [Gene compartment] (PMID 14633988)
412. E2F7 [nucleus] => CCNE1 gene [Gene compartment] (PMID 14633988)
413. E2F7 [nucleus] => CDC6 gene [Gene compartment] (PMID 14633988)
414. E2F7 [nucleus] => E2F8 gene [Gene compartment] (uncertain step; PMID 16179649)
415. E2F8 cofactors [Cytosol] => E2F8 [nucleus]
416. E2F8 [nucleus] => 2xE2F8 [nucleus]
417. E2F8 [nucleus] => E2F1 gene [Gene compartment] (PMID 16179649)
418. E2F8 [nucleus] => cyclin B1 gene [Gene compartment] (PMID 16179649)
419. E2F8 [nucleus] => cyclin A2 gene [Gene compartment] (PMID 16179649)
420. E2F8 [nucleus] => CDC6 gene [Gene compartment] (PMID 16179649)
421. E2F8 [nucleus] => CCNE1 gene [Gene compartment] (PMID 16179649)
422. MGA [nucleus] + MAX [nucleus] => MGA:MAX [nucleus] (association; PMID 15126619)
423. APC [nucleus] + CDC20 {phosphorylated} [nucleus] => APC:CDC20 {phosphorylated} [nucleus] (association)
424. APC [nucleus] + CDH1 [nucleus] => APC/CDH1 (CDH1:APC) [nucleus] (association)
425. cyclin B1 [nucleus] => (degraded) (catalysed by APC:CDC20 {phosphorylated} [nucleus]; PMID 16123593)
426. cyclin A2 [nucleus] => (degraded) (catalysed by APC:CDC20 {phosphorylated} [nucleus], APC/CDH1 (CDH1:APC) [nucleus]; Degradation during G1 by APC/C(FZR1) Degradation during M by APC/C(CDC20); PMID 15840442, 15577895)
427. CDC20 [nucleus] => CDC20 {phosphorylated} [nucleus] (catalysed by cyclin B1*/CDC2 (CDC2 {phosphorylated at Thr161}:cyclin B1) [nucleus]; PMID 15840442)
428. CDH1 {phosphorylated} [nucleus] => CDH1 [nucleus] (catalysed by CDC14A [nucleus]; PMID 15840442, 11598127)
429. CDH1 [nucleus] => CDH1 {phosphorylated} [nucleus] (catalysed by CDK2 {phosphorylated at Thr160}:cyclin A2 [nucleus], cyclin B1*/CDC2 (CDC2 {phosphorylated at Thr161}:cyclin B1) [nucleus]; CYCLINB phosphorylates CDH1; PMID 10548110, 11598127)
430. p16INK4a [Cytosol] + CDK4 [Cytosol] => CDK4/p16INK4a (CDK4:p16INK4a) [Cytosol] (association; inhibited by SERTAD1 [Cytosol]; PMID 8078588, 8741839, 8001816, 8259215)
431. CDK6 [Cytosol] + p16INK4a [Cytosol] => CDK6/p16INK4a (p16INK4a:CDK6) [nucleus] (association; sequestration of CDK6 to prevent its association with Cyclins D and RB phosphorylation; PMID 11960696, 8078588, 8741839, 8001816, 8259215)
432. CDK4 [Cytosol] + p16INK4a [Cytosol] => CDK4/p16INK4a (CDK4:p16INK4a) [Cytosol] (association; inhibited by SERTAD1 [Cytosol]; sequestration of CDK4 to prevent its association with Cyclins D and RB phosphorylation.; PMID 11960696, 8078588, 8741839, 8001816, 8259215)
433. CDK6 [Cytosol] + p15INK4b [Cytosol] => CDK6/CDKN2B (CDK6:p15INK4b) [Cytosol] (association; PMID 8078588, 8741839, 8001816, 8259215)
434. CDK4 [Cytosol] + p15INK4b [Cytosol] => CDK4/CDKN2B (CDK4:p15INK4b) [Cytosol] (association; PMID 8078588, 8741839, 8001816, 8259215)
435. CDK4 [Cytosol] + CDC37 [Cytosol] => CDC37:CDK4 [Cytosol] (association; PMID 10385618, 10498883)
436. 2xHSP90 [Cytosol] + CDC37:CDK4 [Cytosol] => CDC37/HSP90/CDK4 (CDC37:CDK4:2xHSP90) [Cytosol] (association; PMID 10385618, 10498883)
437. CDC37/HSP90/CDK4 (CDC37:CDK4:2xHSP90) [Cytosol] => CDK4 [Cytosol] + CDC37/HSP90 (2xHSP90:CDC37) [Cytosol] (dissociation; PMID 10385618, 10498883)
438. cyclin D1 [Cytosol] + CDK4 [Cytosol] => cyclin D1:CDK4 [Cytosol] (association; PMID 10385618, 10498883, 9106657)
439. cyclin D1:CDK4 [Cytosol] => CDK4:cyclin D1 [nucleus] (transport; catalysed by p27Kip1 [nucleus], p21Cip [nucleus]; All three Cip/Kip family members direct the accumulation of cylinD-CDK complexes in the nucleus.; PMID 10385618)
440. CDK4:cyclin D1 [nucleus] => cyclin D1 {phosphorylated at Thr286}:CDK4 [nucleus] (catalysed by GSK3B [nucleus]; PMID 12459251, 10385618, 16732330)
441. p21Cip [nucleus] + CDK4:cyclin D1 [nucleus] => cyclin D1*/CDK4/CDKN1A (CDK4:cyclin D1:p21Cip) [nucleus] (association; PMID 12836612)
442. p27Kip1 [nucleus] + CDK4:cyclin D1 [nucleus] => cyclin D1*/CDK4/CDKN1B (p27Kip1:CDK4:cyclin D1) [nucleus] (association; The complex CYCLIND-CDK stability increases when bound to a Cip/Kip family member.; PMID 10385618)
443. cyclin D1 {phosphorylated at Thr286}:CDK4 [nucleus] => cyclin D1 {phosphorylated at Thr286}:CDK4 [Cytosol] (transport; T286 phosphorylation promote association of cyclin D1 with its nuclear exporter CRM1, leading to cytoplasmic translocation of cylcin D1; PMID 12459251, 10385618, 12851486)
444. cyclin D1 {phosphorylated at Thr286}:CDK4 [Cytosol] => CDK4 [Cytosol] + cyclin D1 {phosphorylated at Thr286} [Cytosol] (dissociation)
445. cyclin D1 {phosphorylated at Thr286} [Cytosol] => (degraded) (degradation of cyclin D via the ubiquitin-proteasome system; PMID 9736735)
446. cyclin D1*/CDK4/CDKN1B (p27Kip1:CDK4:cyclin D1) [nucleus] => cyclin D1*/CDK4/CDKN1B (p27Kip1:CDK4 {phosphorylated at Thr172}:cyclin D1) [nucleus] (catalysed by CDK7 {phosphorylated at Thr170}:MNAT1:cyclin H [nucleus]; CDK activity stimulated by its CAK-complex phosphorylation.; PMID 12459251, 12814430, 16782892)
447. CDC2/cyclin B1 (cyclin B1:CDC2) [nucleus] => cyclin B1*/CDC2 (cyclin B1:CDC2 {phosphorylated at Tyr15}) [nucleus] (catalysed by WEE1 [nucleus]; CDC2 phosphorylation at Tyr15 by WEE1, only when CDC2 is bound to a cyclin. WEE1 allows CDC2 to stay in an inactive state after its translocation in late G2; PMID 12814430, 10373560, 8348613, 9001210, 15037762)
448. WEE1 [nucleus] => WEE1 {phosphorylated} [nucleus] (catalysed by CHEK1 {phosphorylated at S317, phosphorylated at S345} [nucleus], cyclin B1*/CDC2 (CDC2 {phosphorylated at Thr161}:cyclin B1) [nucleus]; phosphorylation and inactivation of Wee1 kinase (yeast) Cyclin B phosphorylates Myt1 in vitro; PMID 8515817, 15070733, 7681363, 9268380)
449. cyclin B1*/CDC2 (cyclin B1:CDC2 {phosphorylated at Thr14}) [nucleus] => cyclin B1*/CDC2 (CDC2 {phosphorylated at Tyr15, phosphorylated at Thr14}:cyclin B1) [nucleus] (catalysed by WEE1 [nucleus]; CDC2 phosphorylation at Tyr15 by WEE1, only when CDC2 is bound to a cyclin. WEE1 allows CDC2 to stay in an inactive state after its translocation during G2.; PMID 12814430, 10373560, 8348613, 9001210, 1384126, 15037762)
450. cyclin E1:CDK2 [nucleus] => CDK2/cyclin E1 (CDK2 {phosphorylated at Tyr14, phosphorylated at Tyr15}:cyclin E1) [nucleus] (catalysed by WEE1 [nucleus])
451. cyclin B1*/CDC2 (cyclin B1:CDC2 {phosphorylated at Tyr15}) [nucleus] => cyclin B1*/CDC2 (CDC2 {phosphorylated at Tyr15}:cyclin B1) [Cytosol] (transport; The NES (Nuclear Export Signal) of cyclin B induces its active export. This export seems to be done via a CRM1 complex and could need the GTPaseRan/TC4.; PMID 10373560, 9679058, 9670027)
452. cyclin B1*/CDC2 (cyclin B1:CDC2 {phosphorylated at Tyr15}) [nucleus] => CDC2/cyclin B1 (cyclin B1:CDC2) [nucleus] (catalysed by CDC25C {phosphorylated} [nucleus]; Dephosphorylation of CDC2 induces its activation.; PMID 10373560, 8348613, 12814430, 1828290)
453. cyclin B1*/CDC2 (CDC2 {phosphorylated at Tyr15}:cyclin B1) [Cytosol] => CDC2/cyclin B1 (cyclin B1:CDC2 {phosphorylated at Tyr15, phosphorylated at Thr14}) [Cytosol] (catalysed by PKMYT1 [Cytosol]; Phosphorylation only when CDC2 is bound to the cyclin D.; PMID 10373560, 9001210, 12814430)
454. cyclin B1*/CDC2 (CDC2 {phosphorylated at Tyr15}:cyclin B1) [Cytosol] => cyclin B1*/CDC2 (cyclin B1:CDC2 {phosphorylated at Tyr15}) [nucleus] (transport; PMID 10373560, 10395539, 11063929)
455. cyclin B1*/CDC2 (CDC2 {phosphorylated at Tyr15}:cyclin B1) [Cytosol] => CDC2/cyclin B1 (CDC2:cyclin B1) [Cytosol] (catalysed by CDC25C [nucleus]; Dephosphorylation of CDC2 induces its activation.; PMID 10373560, 8348613, 12814430, 10827953, 8440392, 15456846, 12524548, 8119945, 8428594, 15107615, 12411508)
456. CDC2/cyclin B1 (cyclin B1:CDC2 {phosphorylated at Tyr15, phosphorylated at Thr14}) [Cytosol] => cyclin B1*/CDC2 (CDC2 {phosphorylated at Thr14}:cyclin B1) [Cytosol] (catalysed by CDC25C [nucleus]; Dephosphorylation of CDC2 induces its activation.; PMID 10373560, 8348613, 12814430)
457. CDC2/cyclin B1 (cyclin B1:CDC2 {phosphorylated at Tyr15, phosphorylated at Thr14}) [Cytosol] => cyclin B1*/CDC2 (CDC2 {phosphorylated at Tyr15}:cyclin B1) [Cytosol] (catalysed by CDC25C [nucleus]; Dephosphorylation of CDC2 induces its activation.; PMID 10373560, 8348613, 12814430)
458. CDC2/cyclin B1 (cyclin B1:CDC2 {phosphorylated at Tyr15, phosphorylated at Thr14}) [Cytosol] => cyclin B1*/CDC2 (CDC2 {phosphorylated at Tyr15, phosphorylated at Thr14}:cyclin B1) [nucleus] (transport; PMID 10373560, 10395539, 11063929)
459. cyclin B1*/CDC2 (CDC2 {phosphorylated at Thr14}:cyclin B1) [Cytosol] => CDC2/cyclin B1 (CDC2:cyclin B1) [Cytosol] (catalysed by CDC25C [nucleus]; Dephosphorylation of CDC2 induces its activation.; PMID 10373560, 8348613, 12814430)
460. cyclin B1*/CDC2 (CDC2 {phosphorylated at Thr14}:cyclin B1) [Cytosol] => CDC2/cyclin B1 (cyclin B1:CDC2 {phosphorylated at Tyr15, phosphorylated at Thr14}) [Cytosol] (catalysed by PKMYT1 [Cytosol]; Phosphorylation only when CDC2 is bound to the cyclin D.; PMID 10373560, 9001210, 12814430)
461. cyclin B1*/CDC2 (CDC2 {phosphorylated at Thr14}:cyclin B1) [Cytosol] => cyclin B1*/CDC2 (cyclin B1:CDC2 {phosphorylated at Thr14}) [nucleus] (transport; PMID 10373560, 11063929)
462. CDC2/cyclin B1 (CDC2:cyclin B1) [Cytosol] => CDC2/cyclin B1 (cyclin B1:CDC2) [nucleus] (transport; PMID 10373560, 11063929)
463. CDC2/cyclin B1 (CDC2:cyclin B1) [Cytosol] => cyclin B1*/CDC2 (CDC2 {phosphorylated at Thr14}:cyclin B1) [Cytosol] (catalysed by PKMYT1 [Cytosol]; Phosphorylation only when CDC2 is bound to the cyclin B; PMID 10373560, 9001210, 12814430, 9268380)
464. CDC2/cyclin B1 (CDC2:cyclin B1) [Cytosol] => cyclin B1*/CDC2 (CDC2 {phosphorylated at Tyr15}:cyclin B1) [Cytosol] (catalysed by PKMYT1 [Cytosol]; Phosphorylation only when CDC2 is bound to the cyclin D.; PMID 10373560, 9001210, 12814430)
465. CDC2/cyclin B1 (cyclin B1:CDC2) [nucleus] => cyclin B1*/CDC2 (CDC2 {phosphorylated at Thr161}:cyclin B1) [nucleus] (catalysed by CDK7 {phosphorylated at Thr170}:MNAT1:cyclin H [nucleus]; CDK activity stimulated by its CAK-complex phosphorylation.; PMID 12459251, 12814430, 7799941)
466. cyclin B1*/CDC2 (CDC2 {phosphorylated at Thr161}:cyclin B1) [nucleus] => cyclin B1 [nucleus] + CDC2 {phosphorylated at Thr161} [nucleus] (dissociation)
467. CDC25C [nucleus] => CDC25C {phosphorylated} [nucleus] (catalysed by cyclin B1*/CDC2 (CDC2 {phosphorylated at Thr161}:cyclin B1) [nucleus]; Inactivated by phosphorylation by CHEK1 and CHEK2 Phosphorylation by CYCLINB-CDC2; PMID 12478465, 12814430, 11313986)
468. cyclin B1*/CDC2 (CDC2 {phosphorylated at Thr161}:cyclin B1) [nucleus] + p21Cip {phosphorylated at Thr57} [nucleus] => cyclin B1*/CDC2/CDKN1A (cyclin B1:p21Cip:CDC2 {phosphorylated at Thr161}) [nucleus] (association; PMID 15798220)
469. CDC2 {phosphorylated at Thr161} [nucleus] => CDC2 [nucleus] (PMID 11355576)
470. cyclin B1*/CDC2 (cyclin B1:CDC2 {phosphorylated at Thr14}) [nucleus] => CDC2/cyclin B1 (cyclin B1:CDC2) [nucleus] (catalysed by CDC25C {phosphorylated} [nucleus]; dephosphorylation of CDC2 induce its activation; PMID 10373560, 8348613, 12814430)
471. cyclin B1*/CDC2 (CDC2 {phosphorylated at Tyr15, phosphorylated at Thr14}:cyclin B1) [nucleus] => cyclin B1*/CDC2 (cyclin B1:CDC2 {phosphorylated at Tyr15}) [nucleus] (catalysed by CDC25C {phosphorylated} [nucleus]; Dephosphorylation of CDC2 induces its activation.; PMID 10373560, 8348613, 12814430)
472. cyclin B1*/CDC2 (CDC2 {phosphorylated at Tyr15, phosphorylated at Thr14}:cyclin B1) [nucleus] => cyclin B1*/CDC2 (cyclin B1:CDC2 {phosphorylated at Thr14}) [nucleus] (catalysed by CDC25C {phosphorylated} [nucleus]; dephosphorylation of CDC2 induce its activation; PMID 10373560, 8348613, 12814430)
473. CDC25C {phosphorylated} [nucleus] => CDC25C {phosphorylated at Ser216, phosphorylated} [nucleus] (catalysed by CHEK1 {phosphorylated at S317, phosphorylated at S345} [nucleus], CHEK2 {phosphorylated at Thr68} [nucleus]; Inactivated by phosphorylation by CHEK1 and CHEK2 Phosphorylation by CYCLINB-CDC2; PMID 12478465, 12814430, 9278512, 9836640, 9889122, 11313986)
474. cyclin B1*/CDC2 (cyclin B1:CDC2 {phosphorylated at Thr14}) [nucleus] => cyclin B1*/CDC2 (CDC2 {phosphorylated at Thr14}:cyclin B1) [Cytosol] (transport; The NES (Nuclear Export Signal) of cyclin B induces its active export. This export seems to be done via a CRM1 complex and would need the GTPaseRan/TC4; PMID 9679058, 9670027, 10373560)
475. CDC25C {phosphorylated at Ser216, phosphorylated} [nucleus] => CDC25C {phosphorylated at Ser216, phosphorylated} [nucleus] (transport; Phosphorylated CDC25 interacts with the 14-3-3 proteins which keep CDC25 outside of the nucleus.; PMID 12814430, 11313932, 11897663)
476. cyclin B1*/CDC2 (CDC2 {phosphorylated at Tyr15, phosphorylated at Thr14}:cyclin B1) [nucleus] => CDC2/cyclin B1 (cyclin B1:CDC2 {phosphorylated at Tyr15, phosphorylated at Thr14}) [Cytosol] (transport; The NES (nuclear export signal) of the cyclin B allows its active export. Export via the CRM1 complex, seems to need GTPaseRan/TC4; PMID 10373560, 9679058, 9670027)
477. HSP90 [Cytosol] => 2xHSP90 [Cytosol]
478. PKMYT1 [Cytosol] => PKMYT1 {phosphorylated} [Cytosol]
479. p107 [nucleus] + cyclin A2:CDK2 [nucleus] => cyclin A2*/CDK2/p107 (CDK2:cyclin A2:p107) [nucleus] (association; PMID 15456871, 12006580, 11237530)
480. p107 [nucleus] + cyclin E1:CDK2 {phosphorylated at Thr160} [nucleus] => cyclin E1*/CDK2/p107 (cyclin E1:p107:CDK2 {phosphorylated at Thr160}) [nucleus] (association; PMID 15456871, 12006580, 11237530)
481. cyclin C [nucleus] + CDK3 [nucleus] => cyclin C:CDK3 [nucleus] (association)
482. CDC2 [Cytosol] + cyclin B1 [Cytosol] => CDC2/cyclin B1 (CDC2:cyclin B1) [Cytosol] (association; Cytoplasmic binding; PMID 9001210, 1717476)
483. cyclin A2 [nucleus] + CDK2 [nucleus] => cyclin A2:CDK2 [nucleus] (association)
484. cyclin A2:CDK2 [nucleus] + p27Kip1 [nucleus] => CDK2/cyclin A2*/CDKN1B (p27Kip1:cyclin A2:CDK2) [nucleus] (association; Complex CYCLINA-CDK2 inhibited by its interaction with CKI; PMID 10385618)
485. p21Cip [nucleus] => p21Cip {phosphorylated at Thr57} [nucleus] (catalysed by cyclin A2:CDK2 [nucleus]; PMID 15798220)
486. cyclin A2:CDK2 [nucleus] + p21Cip [nucleus] => cyclin A2*/CDK2/CDKN1A (CDK2 {phosphorylated at Thr160}:cyclin A2:p21Cip) [nucleus] (association; PMID 12836612)
487. cyclin A2:CDK2 [nucleus] => CDK2 {phosphorylated at Thr160}:cyclin A2 [nucleus] (catalysed by CDK7 {phosphorylated at Thr170}:MNAT1:cyclin H [nucleus]; CDK activity activated by its phosphorylation by CAK-complex; PMID 11959850)
488. CDK2 {phosphorylated at Thr160} [nucleus] => CDK2 [nucleus] (catalysed by CDKN3 [nucleus]; PMID 11355576)
489. cyclin E1 [nucleus] + CDK2 [nucleus] => cyclin E1:CDK2 [nucleus] (association; PMID 7799941)
490. cyclin E1:CDK2 [nucleus] + p27Kip1 [nucleus] => CDK2/cyclin E1*/CDKN1B (cyclin E1:p27Kip1:CDK2) [nucleus] (association; Complex CYCLINE-CDK2 inhibited by its interaction with CKI.; PMID 10385618)
491. cyclin E1:CDK2 [nucleus] => cyclin E1:CDK2 {phosphorylated at Thr160} [nucleus] (catalysed by CDK7 {phosphorylated at Thr170}:MNAT1:cyclin H [nucleus]; CDK activity stimulated by its CAK-complex phosphorylation.; PMID 12459251, 12814430, 7629134)
492. p27Kip1 [nucleus] => p27Kip1 {phosphorylated at Thr187} [nucleus] (catalysed by cyclin E1:CDK2 {phosphorylated at Thr160} [nucleus]; Phosphorylation of p27 by cyclin E/CDK2 at Thr-187 results in targeting p27 for its degradation by proteolysis; PMID 10385618)
493. cyclin E1:CDK2 {phosphorylated at Thr160} [nucleus] => CDK2 {phosphorylated at Thr160}:cyclin E1 {phosphorylated at Thr380} [nucleus] (catalysed by GSK3B [nucleus]; Cyclin E phosphorylation by CDK2 at Thr-380. Autophosphorylation of the complex CYCLINE/CDK2 at Thr-380 and Thr-62. Phosphorylation at Thr-380 also by GSK-3B. Two other sites of regulation: Ser-372 et Ser-384; PMID 8861947, 16131838)
494. cyclin E1:CDK2 {phosphorylated at Thr160} [nucleus] + p21Cip [nucleus] => cyclin E1*/CDK2/CDKN1A (cyclin E1:p21Cip:CDK2 {phosphorylated at Thr160}) [nucleus] (association; PMID 12836612)
495. p27Kip1 {phosphorylated at Thr187} [nucleus] => (degraded) (Proteolysis degradation via the SCF(SKP2) system. Preliminary phosphorylation and cytoplasm export needed for degradation.; PMID 10385618, 12814430, 12851486, 11355576)
496. CDK2 {phosphorylated at Thr160}:cyclin E1 {phosphorylated at Thr380} [nucleus] => CDK2 {phosphorylated at Thr160} [nucleus] + cyclin E1 {phosphorylated at Thr380} [nucleus] (dissociation; PMID 8861947)
497. cyclin E1 {phosphorylated at Thr380} [nucleus] => (degraded) (Degradation via the ubiquitin/proteasome system.; PMID 8861947)
498. DP1 [Cytosol] + p14ARF [nucleus] => p14ARF*/DP1 (DP1:p14ARF) [nucleole] (association; Competition between ARF and E2F1 to bind DP1. ARF relocalize DP1 from the cytoplasm to the nucleolus; PMID 16135794, 12446760)
499. p14ARF*/DP1 (DP1:p14ARF) [nucleole] => p14ARF*/DP1 (DP1:p14ARF) [nucleole] (transport; Cell cycle inhibition by sequestration of DP1 in the nucleolus.; PMID 16135794, 12446760)
500. CDK6 [Cytosol] + cyclin D1 [Cytosol] => CDK6/cyclin D1 (CDK6:cyclin D1) [Cytosol] (association; PMID 9106657)
501. CDK6/cyclin D1 (CDK6:cyclin D1) [Cytosol] => CDK6/cyclin D1 (CDK6:cyclin D1) [nucleus] (transport; catalysed by p27Kip1 [nucleus], p21Cip [nucleus]; All three Cip/Kip family members direct the accumulation of cylinD-CDK complexes in the nucleus.; PMID 10385618)
502. p21Cip [nucleus] + CDK6/cyclin D1 (CDK6:cyclin D1) [nucleus] => cyclin D1*/CDK6/CDKN1A (CDK6:p21Cip:cyclin D1) [nucleus] (association; PMID 16775416)
503. p27Kip1 [nucleus] + CDK6/cyclin D1 (CDK6:cyclin D1) [nucleus] => cyclin D1*/CDK6/CDKN1B (cyclin D1:CDK6:p27Kip1) [nucleus] (association; The complex CYCLIND-CDK stability increases when bound to a Cip/Kip family member.; PMID 10385618)
504. CDK6/cyclin D1 (CDK6:cyclin D1) [nucleus] => CDK6/cyclin D1 (CDK6:cyclin D1 {phosphorylated at Thr286}) [nucleus] (catalysed by GSK3B [nucleus]; PMID 12459251, 10385618, 16732330)
505. cyclin D1*/CDK6/CDKN1B (cyclin D1:CDK6:p27Kip1) [nucleus] => cyclin D1*/CDK6/CDKN1B (cyclin D1:CDK6 {phosphorylated at Thr}:p27Kip1) [nucleus] (catalysed by CDK7 {phosphorylated at Thr170}:MNAT1:cyclin H [nucleus]; CDK activity stimulated by its CAK-complex phosphorylation.; PMID 12459251, 16782892)
506. CDK6/cyclin D1 (CDK6:cyclin D1 {phosphorylated at Thr286}) [nucleus] => CDK6/cyclin D1 (cyclin D1 {phosphorylated at Thr286}:CDK6) [nucleus] (transport; T286 phosphorylation promote association of cyclin D1 with its nuclear exporter CRM1, leading to cytoplasmic translocation of cylcin D1; PMID 12459251, 10385618, 12851486)
507. CDK6/cyclin D1 (cyclin D1 {phosphorylated at Thr286}:CDK6) [nucleus] => CDK6 [Cytosol] + cyclin D1 {phosphorylated at Thr286} [Cytosol] (dissociation)
508. GSK3B [nucleus] => GSK3B {phosphorylated} [nucleus] (catalysed by AKT1 [nucleus]; PMID 10385618, 12459251)
509. CHEK2 [nucleus] => CHEK2 {phosphorylated at Thr68} [nucleus] (catalysed by ATM/NBS1 (NBS1 {phosphorylated}:ATM {phosphorylated at Ser 1981}) [nucleus]; Phosphorylation initiated by E2F1. E2F1 stimulates ATM to phosphorylate p53 (and Chk2); PMID 15024084, 15140942, 12773400, 10973490)
510. p53 [nucleus] => p53 {phosphorylated at Ser15} [nucleus] (catalysed by CHEK2 {phosphorylated at Thr68} [nucleus], ATM/NBS1 (NBS1 {phosphorylated}:ATM {phosphorylated at Ser 1981}) [nucleus], ATR [nucleus]; ATM phosphorylates p53 in case of DNA double-strand breaks. ATR phosphorylates p53 in case of other types of DNA damages. E2F1 stimulates ATM to phosphorylate p53 (and Chk2); PMID 15024084, 15140942, 9843217, 9733515, 9733514)
511. p53 {phosphorylated at Ser15} [nucleus] => p53 {phosphorylated at Ser15, phosphorylated at Ser20} [nucleus] (catalysed by CHEK1 {phosphorylated at S317, phosphorylated at S345} [nucleus], CHEK2 {phosphorylated at Thr68} [nucleus]; PMID 15024084, 15140942)
512. cyclin H [nucleus] + CDK7 [nucleus] + MNAT1 [nucleus] => MNAT1:CDK7:cyclin H [nucleus] (association)
513. MNAT1:CDK7:cyclin H [nucleus] => CDK7 {phosphorylated at Thr170}:MNAT1:cyclin H [nucleus] (CDK7 activation by its phosphorylation at Thr-170; PMID 11355576)
514. p27Kip1 [nucleus] => p27Kip1 {phosphorylated at Thr157} [nucleus] (catalysed by AKT1 [nucleus]; Phosphorylation of p27 at Thr-157 by AKT-1 induce its cytoplasmic localization.; PMID 12851486)
515. p27Kip1 {phosphorylated at Thr157} [nucleus] => p27Kip1 {phosphorylated at Thr157} [nucleus] (transport; Phosphorylation of p27 at Thr-157 in its NLS, which impair its nuclear import.; PMID 12851486, 9632134)
516. p21Cip [nucleus] + PCNA [nucleus] => PCNA/CDKN1A (PCNA:p21Cip) [nucleus] (association; Inhibition of PCNA by p21.; PMID 12814430)
517. p53 [nucleus] + MDM2 [nucleus] => p53:MDM2 [nucleus] (association; catalysed by AKT1 [nucleus]; Phosphorylations on p53 prevent its binding to MDM2. MDM2 phosphorylation by AKT favors the binding of MDM2 to p53 and its following degradation.; PMID 15140942, 15574337)
518. p21Cip [nucleus] => p21Cip {phosphorylated at T145} [nucleus] (catalysed by AKT1 [nucleus]; Phosphorylation at T145 is catalyzed by the protein serine/threonine kinase Akt Phosphorylation of p21 at Thr-145 by AKT-1 induce its cytoplasmic localization.; PMID 16775416, 15798220, 11231573)
519. p53:MDM2 [nucleus] => p53:MDM2 [Cytosol] (transport; PMID 9819415)
520. p53:MDM2 [Cytosol] => p53 [Cytosol] + MDM2 [Cytosol] (several steps; MDM2 = ubiquitin-ligase, regulates p53 stability: induice its degradation via the proteasome.; PMID 15024084)
521. MDM2 [Cytosol] => MDM2 [nucleus] (transport; PMID 9819415)
522. MDM2 [nucleus] => MDM2 {phosphorylated at S395} [nucleus] (catalysed by ATM {phosphorylated at Ser 1981} [nucleus]; MDM2 phosphorylation by ATM inhibits its interaction with p53 Phosphorylation at Ser395; PMID 15140942, 11331603)
523. MDM2 [nucleus] + p14ARF [nucleus] => p14ARF:MDM2 [nucleus] (association; PMID 12210082, 10498883)
524. p14ARF:MDM2 [nucleus] => MDM2:p14ARF [nucleole] (transport; PMID 12210082, 10498883)
525. p53 [Cytosol] => (degraded) (PMID 9819415)
526. p21Cip {phosphorylated at T145} [nucleus] => p21Cip {phosphorylated at T145} [nucleus] (transport; Relocalization of p21 from the nucleus to the cytosol; PMID 16775416, 9632134)
527. ATM [nucleus] => ATM {phosphorylated at Ser 1981} [nucleus] (catalysed by ATM [nucleus]; Auto-phosphorylation catalysed by E2F1 Autophosphorylation of ATM within dimeric ATM complexes; PMID 15829956, 15140942, 15024084, 12556884)
528. ATM {phosphorylated at Ser 1981} [nucleus] + NBS1 {phosphorylated} [nucleus] => ATM/NBS1 (NBS1 {phosphorylated}:ATM {phosphorylated at Ser 1981}) [nucleus] (association)
529. NBS1 [nucleus] => NBS1 {phosphorylated} [nucleus] (catalysed by ATM {phosphorylated at Ser 1981} [nucleus]; PMID 12814430, 12861053)
530. CHEK1 [nucleus] => CHEK1 {phosphorylated at S317, phosphorylated at S345} [nucleus] (catalysed by ATR [nucleus]; Phosphorylation by ATR at Ser-317 et Ser-345; PMID 15024084, 15190204, 10859163, 11090622, 11390642, 15279789, 12781359, 15272308, 12766152, 16431910, 10859164, 16360315)
531. CDC25C [nucleus] => CDC25C [nucleus] (transport; Nuclear translocation during the G2 to M transition. Translocation via the proteins of the 14-3-3 group.; PMID 8348613, 12814430, 9836640, 9889122, 11063929)

Genes: E2F4, TFDP2, SIN3B, RBL2, SUV39H1, HDAC1, CCND1, CCND2, CCND3, CDK4, RYBP, E2F6, RING1, PHC1, PCGF2, BMI1, RB1, TFDP1, E2F1, MGA, MAX, CCNC, CDK3, KAT2B, CDK6, CCNA1, CCNA2, CDK2, CCNE1, CCNE2, RBL1, CBX3, ARID1A, TOPBP1, MNAT1, CDK7, CCNH, EPC1, TP53, MDM2, NBN, ATM, CDKN2A, CDKN2B, CDKN1B, CDC37, HSP90AA1, CDK1, CCNB1, CCNB2, CCNB3, FZR1, APC, CDC20, PCNA, CDKN1A, EHMT1, EHMT2, EZH2, EED, PPP1R1A, PPP1R1C, PPP1R2, PPP1R3D, PPP1CA, PPP1CB, PPP1CC, CHEK2, EP300, CREBBP, ATR, CHEK1, WEE1, GSK3B, AKT1, SERTAD1, PKMYT1, CDC25C, CDC14A, GTF2H1, GTF2H2, GTF2H2B, GTF2H2C, GTF2H2C_2, GTF2H3, GTF2H4, GTF2H5, CDKN3, E2F8, E2F7, E2F2, MCM6, KPNA2, BUB1, RBBP8, RBBP4, PNRC2, PMAIP1, NPAT, MXD3, MYB, MCM10, MCM3, MCL1, MCAM, LGALS1, JMY, ISYNA1, GMNN, COX4I1, CES1, CES2, CES3, CES4A, CES5A, CDKN2C, CBX5, BCL2L11, BBC3, AXIN2, ATP5PF, APAF1, ACTN4, ACTG1, ESR1, YBX3, RAD51AP1, MYBL2, HRK, FSHR, DIRAS3, MYC, GAB2, FHIT, FGFR2, EXOSC8, EIF2AK2, DNMT1, DDX11, NCAPD2, CDT1, CDC25A, CASP9, BRCA1, BIRC5, AURKB, RAD54L, PSMA4, PRKDC, POLA1, POLA2, PLK1, NEK2, MTHFD1, MSH2, MRPL27, MLH1, METAP2, MCM5, MAD2L1, PTGS2, MYCN, MELK, CDC6, CASP8, CASP7, RBM25, PFKFB1, PFKFB2, PFKFB3, PFKFB4, BCL2, RPL8, RPA2, PPP1R13B, PPARG, H19, DHFR, CYC1, CASP3, DBF4, CNOT9, RFC5, NDC80, JPH2, HOXA3, FGFR1, FBXO5, DBF4B, CSTF3, CSTF1, BTRC, BARD1, ACR, SERPINE1, RRM1, POLD3, RPL32, CLSPN, PBK, RRM2, MCM7, E2F3, E2F5, SNRPE, TK1, FOXO1, MCM8, MIR17HG, DUSP2, SKP2, TERT, TP73, UNG, PLAU, NRP1, ECE1, FOXO3, SIVA1, SLC3A2, SLC25A14, SNX19, SOAT2, SPAG7, SRPRA, SSR4, SUZ12, STMN1, ACOT13, TP53INP1, TP53BP2, TP53BP1, TOP2A, UHRF1, UBB, TUBA1A, TRIM55, TYMS, WWOX, ZNF83, ZNF451, WDR36, UXT, BRD7, CDCA4, CDCA7, PURA